propanoyl-CoA + tetradecanoyl-CoA = 3-oxo-2-methylhexadecanoyl-CoA + CoA
Rhea reaction RHEA:46344

Participants:
- propanoyl-CoA [propionyl-CoA(4−)]: CHEBI:57392; formula C24H36N7O17P3S, charge -4; SMILES CCC(=O)SCCNC(=O)CCNC(=O)[C@H](O)C(C)(C)COP(=O)([O-])OP(=O)([O-])OC[C@H]1O[C@@H](n2cnc3c(N)ncnc32)[C@H](O)[C@@H]1OP(=O)([O-])[O-]
- tetradecanoyl-CoA [myristoyl-CoA(4−)]: CHEBI:57385; formula C35H58N7O17P3S, charge -4; SMILES CCCCCCCCCCCCCC(=O)SCCNC(=O)CCNC(=O)[C@H](O)C(C)(C)COP(=O)([O-])OP(=O)([O-])OC[C@H]1O[C@@H](n2cnc3c(N)ncnc32)[C@H](O)[C@@H]1OP(=O)([O-])[O-]
- 3-oxo-2-methylhexadecanoyl-CoA [2-methyl-3-oxopalmitoyl-CoA(4−)]: CHEBI:86042; formula C38H62N7O18P3S, charge -4; SMILES CCCCCCCCCCCCCC(=O)C(C)C(=O)SCCNC(=O)CCNC(=O)[C@H](O)C(C)(C)COP(=O)([O-])OP(=O)([O-])OC[C@H]1O[C@@H](n2cnc3c(N)ncnc32)[C@H](O)[C@@H]1OP(=O)([O-])[O-]
- CoA [coenzyme A(4−)]: CHEBI:57287; formula C21H32N7O16P3S, charge -4; SMILES CC(C)(COP(=O)([O-])OP(=O)([O-])OC[C@H]1O[C@@H](n2cnc3c(N)ncnc32)[C@H](O)[C@@H]1OP(=O)([O-])[O-])[C@@H](O)C(=O)NCCC(=O)NCCS
Reaction SMILES (left to right): CCC(=O)SCCNC(=O)CCNC(=O)[C@H](O)C(C)(C)COP(=O)([O-])OP(=O)([O-])OC[C@H]1O[C@@H](N2C=NC3=C2N=CN=C3N)[C@H](O)[C@@H]1OP(=O)([O-])[O-].CCCCCCCCCCCCCC(=O)SCCNC(=O)CCNC(=O)[C@H](O)C(C)(C)COP(=O)([O-])OP(=O)([O-])OC[C@H]1O[C@@H](N2C=NC3=C2N=CN=C3N)[C@H](O)[C@@H]1OP(=O)([O-])[O-]>>CCCCCCCCCCCCCC(=O)C(C)C(=O)SCCNC(=O)CCNC(=O)[C@H](O)C(C)(C)COP(=O)([O-])OP(=O)([O-])OC[C@H]1O[C@@H](N2C=NC3=C2N=CN=C3N)[C@H](O)[C@@H]1OP(=O)([O-])[O-].CC(C)(COP(=O)([O-])OP(=O)([O-])OC[C@H]1O[C@@H](N2C=NC3=C2N=CN=C3N)[C@H](O)[C@@H]1OP(=O)([O-])[O-])[C@@H](O)C(=O)NCCC(=O)NCCS
Status: approved, chemically balanced.

Enzymes curated in Swiss-Prot (6 proteins, 6 organisms):
- Rattus norvegicus (Rat): Scp2, Sterol carrier protein 2 (P11915; physiological direction right-to-left; experimental; PMID:9325339)
- Bos taurus (Bovine): SCP2, Sterol carrier protein 2 (P07857; physiological direction right-to-left; by similarity)
- Gallus gallus (Chicken): SCP2, Sterol carrier protein 2 (Q07598; physiological direction right-to-left; by similarity)
- Homo sapiens (Human): SCP2, Sterol carrier protein 2 (P22307; physiological direction right-to-left; by similarity)
- Mus musculus (Mouse): Scp2, Sterol carrier protein 2 (P32020; physiological direction right-to-left; by similarity)
- Oryctolagus cuniculus (Rabbit): SCP2, Sterol carrier protein 2 (O62742; physiological direction right-to-left; by similarity)

Literature: PMID:9325339
